Ligand: Porcn
Organism: Mus musculus
Protein name: Protein-serine O-palmitoleoyltransferase porcupine

Receptors in cell-cell communication lists:
1. Q8BQD1: listed by OmniPath ligrecextra; stimulation
2. Wnt1 (Proto-oncogene Wnt-1): listed by OmniPath ligrecextra; stimulation; PMID 10866835
3. Wnt10a (Protein Wnt-10a): listed by OmniPath ligrecextra; stimulation
4. Wnt10b (Protein Wnt-10b): listed by OmniPath ligrecextra; stimulation
5. Wnt16 (Protein Wnt-16): listed by OmniPath ligrecextra; stimulation
6. Wnt2 (Protein Wnt-2): listed by OmniPath ligrecextra; stimulation
7. Wnt2b (Protein Wnt-2b): listed by OmniPath ligrecextra; stimulation
8. Wnt3 (Proto-oncogene Wnt-3): listed by OmniPath ligrecextra; stimulation
9. Wnt3a (Protein Wnt-3a): listed by OmniPath ligrecextra; stimulation; PMID 20826466, 35831507, 10866835
10. Wnt4 (Protein Wnt-4): listed by OmniPath ligrecextra; stimulation; PMID 10866835
11. Wnt6 (Protein Wnt-6): listed by OmniPath ligrecextra; stimulation; PMID 10866835
12. Wnt7a (Protein Wnt-7a): listed by OmniPath ligrecextra; stimulation
13. Wnt7b (Protein Wnt-7b): listed by OmniPath ligrecextra; stimulation; PMID 10866835
14. Wnt8a (Protein Wnt-8a): listed by OmniPath ligrecextra; stimulation
15. Wnt9a (Protein Wnt-9a): listed by OmniPath ligrecextra; stimulation
16. Wnt9b (Protein Wnt-9b): listed by OmniPath ligrecextra; stimulation